Shockwave Treatment Enhanced Extracellular Matrix Production in Articular Chondrocytes Through Activation of the ROS/MAPK/Nrf2 Signaling Pathway
Shockwave Treatment Enhanced Extracellular Matrix Production in Articular Chondrocytes Through Activation of the ROS/MAPK/Nrf2 Signaling Pathway. Po-Chih Shen, et al. Cartilage. 2021 Dec;13(2 Suppl):238S-253S. PMC8804851, F8

Schematic of the proposed mechanism for the shockwave-induced increase in extracellular matrix (ECM) synthesis in chondrocytes. Shockwaves induced reactive oxygen species (ROS) production mainly through xanthine oxidase (XO) in porcine articular chondrocytes. Transient ROS signaling activated the phosphorylation of ERK1/2 and p38, which increased the nuclear translocation of Nrf2 and the downstream gene expressions of Ho-1 and Nqo-1. Activation of Nrf2 function increased ECM production in porcine articular chondrocytes.

Possible Homo sapiens genes, matched automatically to the figure's text: ACAN, COL2A1, NQO1
